ModelSEED biochemistry: compounds

2',3,4,4',6'-pentahydroxychalcone (cpd40896): formula C15H12O6, charge 0; SMILES O=C(C=Cc1ccc(O)c(O)c1)c1c(O)cc(O)cc1O; InChIKey CRBYNQCDRNZCNX-UHFFFAOYSA-N; synonyms 2-[3-(3,4-dihydroxyphenyl)prop-2-enoyl]-3,5-dihydroxyphenolate; ChEBI 77621; reaction: UDP-glucose + 2',3,4,4',6'-pentahydroxychalcone => UDP + H+ + PHC 4'-O-glucoside (rxn50275)
1-hexadecanoyl-3-octadecanoyl-sn-glycerol (cpd40898): formula C37H72O5, charge 0; SMILES CCCCCCCCCCCCCCCCCC(=O)OC[C@H](O)COC(=O)CCCCCCCCCCCCCCC; InChIKey BFTGWUUHOMAGPO-PGUFJCEWSA-N; synonyms (2R)-2-hydroxy-3-(palmitoyloxy)propyl stearate; (2R)-3-(hexadecanoyloxy)2-hydroxypropyl octadecanoate; DAG(16:0/0:0/18:0); DAG(34:0); DG(16:0/0:0/18:0); DG(34:0); Diacylglycerol(16:0/0:0/18:0); Diacylglycerol(34:0); ChEBI 77624; reaction: H2O + 1-hexadecanoyl-2-(9Z)-octadecenoyl-3-octadecanoyl-sn-glycerol => H+ + Oleate + 1-hexadecanoyl-3-octadecanoyl-sn-glycerol (rxn51318)
1-O-hexadecyl-2-acetyl-3-(9Z,12Z)-octadecadienoyl-sn-glycerol (cpd40899): formula C39H72O5, charge 0; SMILES CCCCC/C=C\C/C=C\CCCCCCCC(=O)OC[C@@H](COCCCCCCCCCCCCCCCC)OC(C)=O; InChIKey VZIVVVUWMAYTQX-LTIPFYSGSA-N; synonyms (2R)-2-acetoxy-3-(hexadecyloxy)propyl (9Z,12Z)-octadeca-9,12-dienoate; 1-hexadecyl-2-acetyl-3-linoleoyl-sn-glycerol; ChEBI 77676; reaction: Linoleoyl-CoA + 1-O-hexadecyl-2-acetyl-sn-glycerol <=> CoA + 1-O-hexadecyl-2-acetyl-3-(9Z,12Z)-octadecadienoyl-sn-glycerol (rxn51296)
1-O-hexadecyl-2-acetyl-3-octadecanoyl-sn-glycerol (cpd40900): formula C39H76O5, charge 0; SMILES CCCCCCCCCCCCCCCCCC(=O)OC[C@@H](COCCCCCCCCCCCCCCCC)OC(C)=O; InChIKey FDYFIYWWDYCAEH-KXQOOQHDSA-N; synonyms (2R)-2-acetoxy-3-(hexadecyloxy)propyl octadecanoate; (2R)-2-acetoxy-3-(hexadecyloxy)propyl stearate; 1-hexadecyl-2-acetyl-3-octadecanoyl-sn-glycerol; ChEBI 77677; reaction: strcoa + 1-O-hexadecyl-2-acetyl-sn-glycerol <=> CoA + 1-O-hexadecyl-2-acetyl-3-octadecanoyl-sn-glycerol (rxn51298)
1-O-hexadecyl-2-acetyl-3-tetradecanoyl-sn-glycerol (cpd40901): formula C35H68O5, charge 0; SMILES CCCCCCCCCCCCCCCCOC[C@H](COC(=O)CCCCCCCCCCCCC)OC(C)=O; InChIKey NJPLVGBNOUFNTO-UUWRZZSWSA-N; synonyms (2R)-2-acetoxy-3-(hexadecyloxy)propyl myristate; (2R)-2-acetoxy-3-(hexadecyloxy)propyl tetradecanoate; 1-hexadecyl-2-acetyl-3-tetradecanoyl-sn-glycerol; ChEBI 77678; reaction: Myristoyl-CoA + 1-O-hexadecyl-2-acetyl-sn-glycerol <=> CoA + 1-O-hexadecyl-2-acetyl-3-tetradecanoyl-sn-glycerol (rxn51299)
1-O-hexadecyl-2-acetyl-3-decanoyl-sn-glycerol (cpd40902): formula C31H60O5, charge 0; SMILES CCCCCCCCCCCCCCCCOC[C@H](COC(=O)CCCCCCCCC)OC(C)=O; InChIKey FMCXDQKXLGNLBF-SSEXGKCCSA-N; synonyms (2R)-2-acetoxy-3-(hexadecyloxy)propyl decanoate; 1-palmityl-2-acetyl-3-capryl-sn-glycerol; ChEBI 77679; reaction: Decanoyl-CoA + 1-O-hexadecyl-2-acetyl-sn-glycerol <=> CoA + 1-O-hexadecyl-2-acetyl-3-decanoyl-sn-glycerol (rxn51300)
1-O-hexadecyl-2-acetyl-3-hexadecanoyl-sn-glycerol (cpd40903): formula C37H72O5, charge 0; SMILES CCCCCCCCCCCCCCCCOC[C@H](COC(=O)CCCCCCCCCCCCCCC)OC(C)=O; InChIKey AHYRTHPOYQENFP-PSXMRANNSA-N; synonyms (2R)-2-acetoxy-3-(hexadecyloxy)propyl hexadecanoate; (2R)-2-acetoxy-3-(hexadecyloxy)propyl palmitate; 1-hexadecyl-2-acetyl-3-hexadecanoyl-sn-glycerol; ChEBI 77680; reaction: Palmitoyl-CoA + 1-O-hexadecyl-2-acetyl-sn-glycerol <=> CoA + 1-O-hexadecyl-2-acetyl-3-hexadecanoyl-sn-glycerol (rxn51301)
1-O-hexadecyl-2-acetyl-3-dodecanoyl-sn-glycerol (cpd40904): formula C33H64O5, charge 0; SMILES CCCCCCCCCCCCCCCCOC[C@H](COC(=O)CCCCCCCCCCC)OC(C)=O; InChIKey AFPSUMOSKZMZGD-JGCGQSQUSA-N; synonyms (2R)-2-acetoxy-3-(hexadecyloxy)propyl dodecanoate; (2R)-2-acetoxy-3-(hexadecyloxy)propyl laurate; 1-hexadecyl-2-acetyl-3-dodecanoyl-sn-glycerol; ChEBI 77681; reaction: Lauroyl-CoA + 1-O-hexadecyl-2-acetyl-sn-glycerol <=> CoA + 1-O-hexadecyl-2-acetyl-3-dodecanoyl-sn-glycerol (rxn51302)
1-O-hexadecyl-2-acetyl-3-octanoyl-sn-glycerol (cpd40905): formula C29H56O5, charge 0; SMILES CCCCCCCCCCCCCCCCOC[C@H](COC(=O)CCCCCCC)OC(C)=O; InChIKey SBFWLWZYSNLQGC-MUUNZHRXSA-N; synonyms (2R)-2-acetoxy-3-(hexadecyloxy)propyl octanoate; 1-hexadecyl-2-acetyl-3-octanoyl-sn-glycerol; ChEBI 77682; reaction: Octanoyl-CoA + 1-O-hexadecyl-2-acetyl-sn-glycerol <=> CoA + 1-O-hexadecyl-2-acetyl-3-octanoyl-sn-glycerol (rxn51303)
1,2-di-(9Z)-octadecenoyl-3-tetradecanoyl-sn-glycerol (cpd40906): formula C53H98O6, charge 0; SMILES CCCCCCCC/C=C\CCCCCCCC(=O)OC[C@H](COC(=O)CCCCCCCCCCCCC)OC(=O)CCCCCCC/C=C\CCCCCCCC; InChIKey AFLXUGKIZQFJJI-OQPNEMOVSA-N; synonyms 3-(tetradecanoyloxy)propane-1,2-diyl (9Z,9'Z)bis-octadec-9-enoate; ChEBI 77684; reaction: Myristoyl-CoA + 1,2-diolein <=> CoA + 1,2-di-(9Z)-octadecenoyl-3-tetradecanoyl-sn-glycerol (rxn51305)
1,2-di-(9Z)-octadecenoyl-3-dodecanoyl-sn-glycerol (cpd40907): formula C51H94O6, charge 0; SMILES CCCCCCCC/C=C\CCCCCCCC(=O)OC[C@H](COC(=O)CCCCCCCCCCC)OC(=O)CCCCCCC/C=C\CCCCCCCC; InChIKey SJWUGKDDADDDHD-ZITMFCPVSA-N; synonyms 3-(dodecanoyloxy)propane-1,2-diyl (9Z,9'Z)bis-octadec-9-enoate; ChEBI 77685; reaction: Lauroyl-CoA + 1,2-diolein <=> CoA + 1,2-di-(9Z)-octadecenoyl-3-dodecanoyl-sn-glycerol (rxn51306)
1-(5Z,8Z,11Z,14Z-eicosatetraenoyl)-2-hexadecanoyl-sn-glycero-3-phosphocholine (cpd40909): formula C44H80NO8P, charge 0; SMILES CCCCC/C=C\C/C=C\C/C=C\C/C=C\CCCC(=O)OC[C@H](COP(=O)([O-])OCC[N+](C)(C)C)OC(=O)CCCCCCCCCCCCCCC; InChIKey PUDHBQQGURLBGJ-IVFHWKNFSA-N; synonyms (2R)-2-(hexadecanoyloxy)-3-[(5Z,8Z,11Z,14Z)-icosa-5,8,11,14-tetraenoyloxy]propyl 2-(trimethylazaniumyl)ethyl phosphate; 1-(5Z,8Z,11Z,14Z-icosatetraenoyl)-2-hexadecanoyl-sn-glycero-3-phosphocholine; GPCho(20:4/16:0); GPCho(20:4n6/16:0); GPCho(20:4omega6/16:0); PC(20:4(5Z,8Z,11Z,14Z)/16:0); PC(20:4/16:0); PC(20:4n6/16:0); ChEBI 77694; reaction: H2O + 1-(5Z,8Z,11Z,14Z-eicosatetraenoyl)-2-hexadecanoyl-sn-glycero-3-phosphocholine => H+ + Palmitate + 1-(5Z,8Z,11Z,14Z-eicosatetraenoyl)-sn-glycero-3-phosphocholine (rxn51310)
1-(5Z,8Z,11Z,14Z-eicosatetraenoyl)-2-O-hexadecyl-sn-glycero-3-phosphocholine (cpd40910): formula C44H82NO7P, charge 0; SMILES CCCCC/C=C\C/C=C\C/C=C\C/C=C\CCCC(=O)OC[C@H](COP(=O)([O-])OCC[N+](C)(C)C)OCCCCCCCCCCCCCCCC; InChIKey DPKNRBFBYHMBIU-WWBBCYQPSA-N; synonyms (2R)-2-(hexadecyloxy)-3-[(5Z,8Z,11Z,14Z)-icosa-5,8,11,14-tetraenoyloxy]propyl 2-(trimethylazaniumyl)ethyl phosphate; 1-(5Z,8Z,11Z,14Z-eicosatetraenoyl)-2-hexadecyl-sn-glycero-3-phosphocholine; 1-(5Z,8Z,11Z,14Z-icosatetraenoyl)-2-hexadecyl-sn-glycero-3-phosphocholine; 1-arachidonyl-2-O-palmityl-sn-glycero-3-phosphocholine; ChEBI 77695; reaction: H2O + 1-(5Z,8Z,11Z,14Z-eicosatetraenoyl)-2-O-hexadecyl-sn-glycero-3-phosphocholine => H+ + Arachidonate + 2-O-hexadecyl-sn-glycero-3-phosphocholine (rxn51356)
2-O-hexadecyl-sn-glycero-3-phosphocholine (cpd40911): formula C24H52NO6P, charge 0; SMILES CCCCCCCCCCCCCCCCO[C@H](CO)COP(=O)([O-])OCC[N+](C)(C)C; InChIKey RKKJZVVEVRCBJA-XMMPIXPASA-N; synonyms (2R)-2-(hexadecyloxy)-3-hydroxypropyl 2-(trimethylazaniumyl)ethyl phosphate; 2-O-palmityl-sn-glycero-3-phosphocholine; 2-palmityl-sn-glycero-3-phosphocholine; ChEBI 77696; reaction: H2O + 1-(5Z,8Z,11Z,14Z-eicosatetraenoyl)-2-O-hexadecyl-sn-glycero-3-phosphocholine => H+ + Arachidonate + 2-O-hexadecyl-sn-glycero-3-phosphocholine (rxn51356)
1-decanoyl-sn-glycero-3-phosphate (cpd40912): formula C13H25O7P, charge -2; SMILES CCCCCCCCCC(=O)OC[C@@H](O)COP(=O)([O-])[O-]; InChIKey CMQAWGIRCVKCMC-GFCCVEGCSA-L; synonyms (2R)-3-(decanoyloxy)-2-hydroxypropyl phosphate; 1-capryl-sn-glycero-3-phosphate(2-); LPA 10:0/0:0(2-); ChEBI 77724; reaction: H2O + 1-decanoyl-sn-glycero-3-phosphocholine => H+ + Choline + 1-decanoyl-sn-glycero-3-phosphate (rxn51325)
1-decanoyl-sn-glycero-3-phosphocholine (cpd40913): formula C18H38NO7P, charge 0; SMILES CCCCCCCCCC(=O)OC[C@@H](O)COP(=O)([O-])OCC[N+](C)(C)C; InChIKey SECPDKKEUKDCPG-QGZVFWFLSA-N; synonyms (2R)-3-(decanoyloxy)-2-hydroxypropyl 2-(trimethylazaniumyl)ethyl phosphate; 1-Capryl-2-lysophosphatidylcholine; 1-Capryl-L-alpha-phosphorylcholine; 1-Decanoyl-sn-glycerol-3-phosphorylcholine; 1-Decanoyllysolecithin; 1-capryl-sn-glycero-3-phosphocholine; 1-decanoyl-sn-glycero-3-phosphocholine betaine; LPC 10:0/0:0; ChEBI 77726; reaction: H2O + 1-decanoyl-sn-glycero-3-phosphocholine => H+ + Choline + 1-decanoyl-sn-glycero-3-phosphate (rxn51325)
1-hexadecanoyl-2-(10-hydroperoxy-8E-octadecenoyl)-sn-glycero-3-phosphocholine (cpd40914): formula C42H82NO10P, charge 0; SMILES CCCCCCCCCCCCCCCC(=O)OC[C@H](COP(=O)([O-])OCC[N+](C)(C)C)OC(=O)CCCCCC/C=C/C(CCCCCCCC)OO; InChIKey WDVMUQGXOAZRKX-JLMWPCEGSA-N; synonyms 1-O-hexadecyl-2-(10-hydroperoxy-8E-octadecenoyl)-sn-glycero-3-phosphocholine; ChEBI 77749; reaction: H2O + 1-hexadecanoyl-2-(10-hydroperoxy-8E-octadecenoyl)-sn-glycero-3-phosphocholine <=> H+ + 1-Palmitoylglycerophosphocholine + 10-hydroperoxy-8E-octadecenoate (rxn51331)
1-hexadecanoyl-2-[9-hydroperoxy-(10E-octadecenoyl)]-sn-glycero-3-phosphocholine (cpd40915): formula C42H82NO10P, charge 0; SMILES CCCCCCC/C=C/C(CCCCCCCC(=O)O[C@H](COC(=O)CCCCCCCCCCCCCCC)COP(=O)([O-])OCC[N+](C)(C)C)OO; InChIKey PZGLXPVJRAJRPD-QGTBWRAMSA-N; synonyms (2R)-3-(hexadecanoyloxy)-2-{[(10E)-9-hydroperoxyoctadec-10-enoyl]oxy}propyl 2-(trimethylazaniumyl)ethyl phosphate; 1-hexadecanoyl-2-(9-hydroperoxy-10E-octadecenoyl)-sn -glycero-3-phosphocholine; 1-hexadecanoyl-2-[(10E)-9-hydroperoxyoctadecenoyl]-sn-glycero-3-phosphocholine; ChEBI 77753; reaction: H2O + 1-hexadecanoyl-2-[9-hydroperoxy-(10E-octadecenoyl)]-sn-glycero-3-phosphocholine <=> H+ + 1-Palmitoylglycerophosphocholine + 9-hydroperoxy-10E-octadecenoate (rxn51330)
9-hydroperoxy-10E-octadecenoate (cpd40916): formula C18H33O4, charge -1; SMILES CCCCCCC/C=C/C(CCCCCCCC(=O)[O-])OO; InChIKey DIKRZYGTMAMIKZ-SDNWHVSQSA-M; synonyms (10E)-9-hydroperoxyoctadec-10-enoate; trans-9-hydroperoxyoctadec-10-enoate; ChEBI 77754; reaction: H2O + 1-hexadecanoyl-2-[9-hydroperoxy-(10E-octadecenoyl)]-sn-glycero-3-phosphocholine <=> H+ + 1-Palmitoylglycerophosphocholine + 9-hydroperoxy-10E-octadecenoate (rxn51330)
10-hydroperoxy-8E-octadecenoate (cpd40917): formula C18H33O4, charge -1; SMILES CCCCCCCCC(/C=C/CCCCCCC(=O)[O-])OO; InChIKey HTIQDCPWTUODDW-NTCAYCPXSA-M; synonyms (8E)-10-hydroperoxyoctadec-8-enoate; trans-10-hydroperoxyoctadec-8-enate; ChEBI 77755; reaction: H2O + 1-hexadecanoyl-2-(10-hydroperoxy-8E-octadecenoyl)-sn-glycero-3-phosphocholine <=> H+ + 1-Palmitoylglycerophosphocholine + 10-hydroperoxy-8E-octadecenoate (rxn51331)
1-O-hexadecyl-2-amino-sn-glycerol (cpd40920): formula C19H42NO2, charge 1; SMILES CCCCCCCCCCCCCCCCOC[C@@H]([NH3+])CO; InChIKey BAJLFGHOMLHSCH-IBGZPJMESA-O; synonyms (2S)-1-(hexadecyloxy)-3-hydroxypropan-2-aminium; 1-hexadecyl-2-amino-2-deoxy-sn-glycerol(1+); ChEBI 77786; reaction: ATP + 1-O-hexadecyl-2-amino-sn-glycerol <=> ADP + H+ + 1-O-hexadecyl-2-desoxy-2-amino-sn-glycero-3-phosphate (rxn51333)
1-O-hexadecyl-2-desoxy-2-amino-sn-glycero-3-phosphate (cpd40921): formula C19H41NO5P, charge -1; SMILES CCCCCCCCCCCCCCCCOC[C@@H]([NH3+])COP(=O)([O-])[O-]; InChIKey NUFRVARDGMBEFJ-LJQANCHMSA-M; ChEBI 77787; reaction: ATP + 1-O-hexadecyl-2-amino-sn-glycerol <=> ADP + H+ + 1-O-hexadecyl-2-desoxy-2-amino-sn-glycero-3-phosphate (rxn51333)
2-amino-3-carboxymuconate 6-semialdehyde (cpd40922): formula C7H6NO5, charge -1; SMILES [NH2+]=C(C(=O)[O-])C(=CCC=O)C(=O)[O-]; InChIKey VUZWNMLVHZMKKJ-UHFFFAOYSA-M; synonyms 2-azaniumyl-3-(3-oxoprop-1-enyl)but-2-enedioate; ChEBI 77803; reaction: H+ + 2-amino-3-carboxymuconate 6-semialdehyde => CO2 + 2-Aminomuconate semialdehyde (rxn49075)